Transport, periplasmatic in an organism that the file does not name
Subsystem of OptFlux repository model iCyp752, a genome-scale metabolic model of an organism that the file does not name. It holds 1 reaction.
The model file names no subsystems; reactions are grouped by the subsystem or pathway that their identifiers have in BiGG, VMH, KEGG or MetaCyc, so a group may be only a fragment of its pathway.

reaction | equation | compartment | EC | gene rule | PMID
H2Stpp: H2S transport via diffusion | H2S [periplasm] => H2S [cytosol] | several | - | - | -